EGFR tyrosine kinase inhibitor resistance
Homo sapiens pathway, WikiPathways WP4806
Classified as: altered tyrosine-specific protein kinase mediated signaling pathway; tyrosine-specific protein kinase mediated signaling pathway; altered growth factor signaling pathway

Tyrosine kinase inhibitors (TKIs) are drugs that inhibit the phosphorylation, and subsequent activation, of tyrosine kinases. TKIs are typically used as cancer therapeutics, but development of resistance to TKIs in cancers is common. This pathway describes several mechanisms of TKI resistance in the context of EGFR signaling. Epidermal Growth Factor Receptor, EGFR, is a transmembrane tyrosine kinase that binds to the EGF-family of ligands. It activates several downstream signaling cascades, including MAPK, and leads to DNA synthesis and cell proliferation. Mutations and over-expression in EGFR is implicated in many cancers. 
The section of the pathway outlined in pink corresponds to mechanisms of TKI resistance. 
This pathway was based on KEGG. Protein phosphorylation sites were added based on information from PhosphoSitePlus.

Interactions (the order is not curated; it follows the arrows of the diagram):
1. (TGFA, EGF) binds ERBB3 {P at Tyr1289}:EGFR complex (PMID 19419954)
2. (TGFA, EGF) binds ERBB2:EGFR complex
3. (TGFA, EGF) binds 2xEGFR complex
4. ERBB3 {P at Tyr1289}:EGFR complex leads to GAB1
5. ERBB3 {P at Tyr1289}:EGFR complex leads to (PLCG1, PLCG2 (LOC105369213))
6. ERBB3 {P at Tyr1289}:EGFR complex leads to (JAK1 {P at Tyr1035, P at Tyr1034}, JAK2 {P at Tyr1007, P at Tyr1008})
7. GAB1 leads to PIK3CA:PIK3R3:PIK3R1:PIK3CD {P at Tyr524, P at Ser1039}:PIK3CB {P at Ser1070}:PIK3R2 {P at Ser608, P at Tyr605} complex
8. PIK3CA:PIK3R3:PIK3R1:PIK3CD {P at Tyr524, P at Ser1039}:PIK3CB {P at Ser1070}:PIK3R2 {P at Ser608, P at Tyr605} complex leads to PIP2
9. PIP2 leads to PIP3
10. PIP3 leads to PDPK1
11. PDPK1 leads to (AKT1 {P at Thr308, P at Ser473}, AKT2 {P at Thr309}, AKT3 {P at Thr305})
12. (AKT1 {P at Thr308, P at Ser473}, AKT2 {P at Thr309}, AKT3 {P at Thr305}) inhibits FOXO3 {P at Thr32, P at Ser253}
13. (AKT1 {P at Thr308, P at Ser473}, AKT2 {P at Thr309}, AKT3 {P at Thr305}) inhibits GSK3B {P at Ser9}
14. (AKT1 {P at Thr308, P at Ser473}, AKT2 {P at Thr309}, AKT3 {P at Thr305}) inhibits BAD {P at Ser99}
15. (AKT1 {P at Thr308, P at Ser473}, AKT2 {P at Thr309}, AKT3 {P at Thr305}) leads to MTOR {P at Ser2448}
16. FOXO3 {P at Thr32, P at Ser253} -> BIM (BCL2L11) [nucleus] (transcription/translation)
17. BIM (BCL2L11) [nucleus] leads to Differentiation Growth Proliferation Survival Motility Angiogenesis [nucleus] (dashed line)
18. GSK3B {P at Ser9} inhibits (CCND1 {P at Thr286}, MYC {P at Thr58})
19. (CCND1 {P at Thr286}, MYC {P at Thr58}) leads to Differentiation Growth Proliferation Survival Motility Angiogenesis [nucleus] (dashed line)
20. BAD {P at Ser99} leads to Differentiation Growth Proliferation Survival Motility Angiogenesis [nucleus] (dashed line)
21. MTOR {P at Ser2448} leads to (RPS6KB1 {P at Thr412, P at Ser394}, RPS6KB2)
22. MTOR {P at Ser2448} inhibits EIF4EBP1 {P at Ser65, P at Thr70, P at Thr37, P at Thr46}
23. (RPS6KB1 {P at Thr412, P at Ser394}, RPS6KB2) leads to RPS6
24. RPS6 leads to Protein synthesis (dashed line)
25. Protein synthesis leads to Differentiation Growth Proliferation Survival Motility Angiogenesis [nucleus] (dashed line)
26. EIF4EBP1 {P at Ser65, P at Thr70, P at Thr37, P at Thr46} leads to (EIF4E, EIF4E2)
27. (EIF4E, EIF4E2) leads to Protein synthesis (dashed line)
28. (PLCG1, PLCG2 (LOC105369213)) leads to Diacylglycerol
29. Diacylglycerol leads to PRKCA:PRKCB:PRKCG complex
30. PRKCA:PRKCB:PRKCG complex leads to ARAF:BRAF:RAF1 {P at Thr491, P at Ser338} complex (dashed line)
31. PRKCA:PRKCB:PRKCG complex leads to Differentiation Growth Proliferation Survival Motility Angiogenesis [nucleus] (dashed line)
32. ARAF:BRAF:RAF1 {P at Thr491, P at Ser338} complex leads to (MAP2K1 {P at Ser222, P at Ser218}, MAP2K2 {P at Ser222, P at Ser226})
33. (MAP2K1 {P at Ser222, P at Ser218}, MAP2K2 {P at Ser222, P at Ser226}) leads to (MAPK1 {P at Tyr187, P at Thr185}, MAPK3 {P at Tyr204, P at Thr202})
34. (MAPK1 {P at Tyr187, P at Thr185}, MAPK3 {P at Tyr204, P at Thr202}) inhibits BCL2L11 {P at Ser69}
35. (MAPK1 {P at Tyr187, P at Thr185}, MAPK3 {P at Tyr204, P at Thr202}) leads to Differentiation Growth Proliferation Survival Motility Angiogenesis [nucleus] (dashed line)
36. BCL2L11 {P at Ser69} leads to BAX
37. BCL2L11 {P at Ser69} inhibits (BCL2L1, BCL2)
38. (BCL2L1, BCL2) inhibits BAX
39. (JAK1 {P at Tyr1035, P at Tyr1034}, JAK2 {P at Tyr1007, P at Tyr1008}) leads to STAT3 {P at Tyr705}
40. STAT3 {P at Tyr705} leads to STAT3 {P at Tyr705}:STAT3 {P at Tyr705, P at Ser727} complex
41. STAT3 {P at Tyr705}:STAT3 {P at Tyr705, P at Ser727} complex leads to Differentiation Growth Proliferation Survival Motility Angiogenesis [nucleus] (dashed line)
42. ERBB2:EGFR complex leads to GAB1
43. ERBB2:EGFR complex leads to (PLCG1, PLCG2 (LOC105369213))
44. ERBB2:EGFR complex leads to (JAK1 {P at Tyr1035, P at Tyr1034}, JAK2 {P at Tyr1007, P at Tyr1008})
45. 2xEGFR complex leads to GAB1
46. 2xEGFR complex leads to (PLCG1, PLCG2 (LOC105369213))
47. 2xEGFR complex leads to (JAK1 {P at Tyr1035, P at Tyr1034}, JAK2 {P at Tyr1007, P at Tyr1008})
48. (NRG1, NRG2) binds ERBB2:ERBB3 complex
49. (NRG1, NRG2) binds ERBB3 {P at Tyr1289}:EGFR complex
50. ERBB2:ERBB3 complex leads to GAB1
51. ERBB2:ERBB3 complex leads to (SHC1, SHC2, SHC3, SHC4)
52. (SHC1, SHC2, SHC3, SHC4) leads to GRB2
53. GRB2 leads to (SOS2, SOS1)
54. (SOS2, SOS1) leads to (KRAS {P}, HRAS {P}, NRAS {P}, MRAS {P}, RRAS {P}, RRAS2 {P})
55. (KRAS {P}, HRAS {P}, NRAS {P}, MRAS {P}, RRAS {P}, RRAS2 {P}) leads to ARAF:BRAF:RAF1 {P at Thr491, P at Ser338} complex
56. (PDGFA, PDGFB, PDGFC, PDGFD) modifies (PDGFRA, PDGFRB)
57. (PDGFRA, PDGFRB) leads to (PLCG1, PLCG2 (LOC105369213))
58. (PDGFRA, PDGFRB) leads to (SHC1, SHC2, SHC3, SHC4)
59. HGF {+} modifies (ERBB3, MET)
60. HGF {+} modifies MET
61. (ERBB3, MET) leads to ERBB3 {P at Tyr1289}
62. (ERBB3, MET) leads to GAB1
63. (ERBB3, MET) leads to (SHC1, SHC2, SHC3, SHC4)
64. MET leads to ERBB3 {P at Tyr1289}
65. FGF2 modifies (FGFR2, FGFR3)
66. (FGFR2, FGFR3) leads to (PLCG1, PLCG2 (LOC105369213))
67. (FGFR2, FGFR3) leads to (SHC1, SHC2, SHC3, SHC4)
68. IGF1 modifies IGF1R
69. IGF1R leads to (PLCG1, PLCG2 (LOC105369213))
70. IGF1R leads to (SHC1, SHC2, SHC3, SHC4)
71. GAS6 modifies AXL {+}
72. AXL {+} leads to [Epithelial-mesenchymal transition] (dashed line)
73. [Epithelial-mesenchymal transition] leads to Differentiation Growth Proliferation Survival Motility Angiogenesis [nucleus] (dashed line)
74. VEGFA modifies KDR
75. KDR leads to (PLCG1, PLCG2 (LOC105369213))
76. KDR leads to (SHC1, SHC2, SHC3, SHC4)
77. IL6 {+} modifies IL6R
78. IL6R leads to [Epithelial-mesenchymal transition] (dashed line)
79. EGFR leads to GAB1
80. EGFR leads to (PLCG1, PLCG2 (LOC105369213))
81. EGFR leads to (SHC1, SHC2, SHC3, SHC4)
82. EGFR leads to (JAK1 {P at Tyr1035, P at Tyr1034}, JAK2 {P at Tyr1007, P at Tyr1008})
83. Erlotinib inhibits EGFR
84. Erlotinib inhibits 2xEGFR complex
85. Gefitinib inhibits EGFR
86. SRC leads to STAT3 {P at Tyr705, P at Ser727}
87. STAT3 {P at Tyr705, P at Ser727} leads to STAT3 {P at Tyr705}:STAT3 {P at Tyr705, P at Ser727} complex
88. PTEN inhibits PIP3
89. NF1 {-} inhibits (KRAS {P}, HRAS {P}, NRAS {P}, MRAS {P}, RRAS {P}, RRAS2 {P})
90. mitochondria leads to Differentiation Growth Proliferation Survival Motility Angiogenesis [nucleus] (dashed line)

Genes and proteins (84): KRAS, CCND1, MYC, RPS6, AXL, PRKCA, SHC1, IGF1R, EIF4E, PDGFRA, SRC, HGF, BAX, IL6R, PLCG1, STAT3, JAK1, BCL2L11, BCL2L1, PTEN, FGFR2, ERBB3, NRG1, EGFR, TGFA, ERBB2, EGF, NRG2, IGF1, VEGFA, PDGFA, PDGFB, PDGFC, PDGFD, FGF2, GAS6, IL6, MET, KDR, PDGFRB, FGFR3, JAK2, GAB1, AKT1, AKT2, AKT3, PDPK1, GSK3B, BAD, EIF4EBP1, MTOR, FOXO3, RPS6KB1, RPS6KB2, EIF4E2, LOC105369213, PRKCB, PRKCG, GRB2, ARAF, MAP2K1, MAPK1, BRAF, SOS2, MAPK3, SOS1, HRAS, NF1, MAP2K2, RAF1, SHC2, SHC3, SHC4, BCL2, PIK3CA, PIK3R3, PIK3R1, PIK3CD, PIK3CB, NRAS, MRAS, RRAS, RRAS2, PIK3R2

Metabolites: Diacylglycerol (CHEBI:18035), Erlotinib (HMDB0014671), Gefitinib (CHEBI:49668), PIP3 (HMDB0004249), PIP2 (CHEBI:18348)

Linked pathways: Apoptosis; Epithelial-mesenchymal transition
Diagram labels: Legend; Activating mutation; Overexpression; PDGFR abnormality; FGFR activation; IGF1R abnormality; VEGF/VEGFR abnormality; Inactivating mutation or loss of heterozygosity; Low expression; Bypass pathway; Tyrosine kinase inhibitors ineffective due to EGFR mutation; Impairment of apoptotic pathway; Abnormal dimerization of STAT3; Nucleus
Literature for components:
- AXL {+}: PMID 25337673
- IGF1R: PMID 25984556
- IL6 {+}: PMID 11751408
References:
- Denduluri SK et al. (2015) Insulin-like growth factor (IGF) signaling in tumorigenesis and the development of cancer drug resistance. Genes Dis. PMID 25984556
- Ohashi K et al. (2012) Lung cancers with acquired resistance to EGFR inhibitors occasionally harbor BRAF gene mutations but lack mutations in KRAS, NRAS, or MEK1. Proc Natl Acad Sci U S A. PMID 22773810
- Hornbeck PV et al. (2015) PhosphoSitePlus, 2014: mutations, PTMs and recalibrations. Nucleic Acids Res. PMID 25514926
- Engelman JA et al. (2007) MET amplification leads to gefitinib resistance in lung cancer by activating ERBB3 signaling. Science. PMID 17463250
- Wu X et al. (2014) AXL kinase as a novel target for cancer therapy. Oncotarget. PMID 25337673
- Ng KP et al. (2012) A common BIM deletion polymorphism mediates intrinsic resistance and inferior responses to tyrosine kinase inhibitors in cancer. Nat Med. PMID 22426421
- Azuma K et al. (2014) FGFR1 activation is an escape mechanism in human lung cancer cells resistant to afatinib, a pan-EGFR family kinase inhibitor. Oncotarget. PMID 25115383
- Valtorta E et al. (2013) KRAS gene amplification in colorectal cancer and impact on response to EGFR-targeted therapy. Int J Cancer. PMID 23404247
- de Bruin EC et al. (2014) Reduced NF1 expression confers resistance to EGFR inhibition in lung cancer. Cancer Discov. PMID 24535670
- Huang TH et al. (2009) Up-regulation of miR-21 by HER2/neu signaling promotes cell invasion. J Biol Chem. PMID 19419954
- Akhavan D et al. (2013) De-repression of PDGFRβ transcription promotes acquired resistance to EGFR tyrosine kinase inhibitors in glioblastoma patients. Cancer Discov. PMID 23533263
- Conze D et al. (2001) Autocrine production of interleukin 6 causes multidrug resistance in breast cancer cells. Cancer Res. PMID 11751408
- Kuan CT et al. (2001) EGF mutant receptor vIII as a molecular target in cancer therapy. Endocr Relat Cancer. PMID 11397666